KRTAP19-3
Organism: Homo sapiens
Identifier: Q7Z4W3
Protein name: Keratin-associated protein 19-3

Regulation collected from pathway and interaction resources:
- Binding partners, no direction known: DAZAP2 [HuRI, IntAct; PMID 32296183]

Intercellular roles and location: intracellular